Pathway: 2-deoxy-D-ribose 1-phosphate degradation
Organism: Bacteroides thetaiotaomicron (strain ATCC 29148 / DSM 2079 / JCM 5827 / CCUG 10774 / NCTC 10582 / VPI-5482 / E50)

Class: Carbohydrate degradation

Sub-pathway: D-glyceraldehyde 3-phosphate and acetaldehyde from 2-deoxy-alpha-D-ribose 1-phosphate
Step 2 of 2: Deoxyribose-phosphate aldolase, gene deoC (BT_4425), UniProt Q89ZF2, EC 4.1.2.4
  2-deoxy-D-ribose 5-phosphate = D-glyceraldehyde 3-phosphate + acetaldehyde [RHEA:12821]
  Location: Cytoplasm
  Evidence for the pathway: by sequence model
